hypericin biosynthesis (MetaCyc pathway; reactions matched in BKMS-react)

1. emodin + emodin anthrone + H+ = emodin dianthrone + H2O
   enzyme:  (EC 4.2.1)
   note: natural substrates
   ids: MetaCyc RXN-14896
2. emodin dianthrone + dioxygen + reduced two electron carrier = protohypericin + H2O + oxidized electron carrier + H+
   enzyme:  (EC 1.10.3)
   note: natural substrates, generic
   ids: MetaCyc RXN-9072
3. protohypericin + dioxygen + reduced two electron carrier = hypericin + H2O + oxidized electron carrier
   enzyme:  (EC 1.10.3)
   note: natural substrates, generic
   ids: MetaCyc RXN-9073
Gene names in square brackets are Swiss-Prot proteins with that EC number.